Regulon: CGSSp9BS68_03063 regulon
Species: Streptococcus pneumoniae SP9-BS68
Database: Abasy Atlas

Targets (1):
- CGSSp9BS68_08227, pyruvate oxidase
